cis-19-cis-41-C56oyl-ACP (cpd16921) in ModelSEED biochemistry

formula C67H127N2O8PRS, charge -1, mass 1151.0

Formed in:
- 6 NADH + 6 NADPH + 12 H+ + 6 Malonyl-acyl-carrierprotein- + cis-19-cis-41-C44oyl-ACP <=> 6 H2O + 6 NAD + 6 NADP + 6 CO2 + 6 ACP + cis-19-cis-41-C56oyl-ACP (rxn13457)
Consumed in:
- H2O + S-Adenosyl-L-methionine + cis-19-cis-41-C56oyl-ACP <=> S-Adenosyl-homocysteine + H+ + cis-41-C57oyl-ACP (rxn13482)